diterpene phytoalexins precursors biosynthesis

Source: MetaCyc pathway diagram

Processes:
1. GGPP => 9α-copalyl diphosphate
   catalysed by: syn-copalyl diphosphate synthase
2. 9α-copalyl diphosphate => 9β-stemod-13(17)-ene + diphosphate
   catalysed by: stemod-13(17)-ene synthase
3. NADPH + 9β-stemod-13(17)-ene + O2 + H+ => NADP+ + 9β-stemod-13(17)-en-19-ol + H2O
4. H+ + NADPH + O2 + 9β-stemod-13(17)-en-19-ol => NADP+ + 9β-stemod-13(17)-en-19-al + 2 H2O
5. O2 + H+ + 9β-stemod-13(17)-en-19-al + NADPH => NADP+ + H2O + 9β-stemod-13(17)-en-19-oate
6. 3 O2 + 3 NADPH + 9β-stemod-13(17)-ene + 3 H+ => 4 H2O + 3 NADP+ + 9β-stemod-13(17)-en-19-oate
   catalysed by: 9β-pimara-7,15-diene oxidase (needs or is activated by (-)-jasmonate)
7. GGPP => (-)-ent-copalyl diphosphate
   catalysed by: ent-copalyl diphosphate synthase; ent-kaurene synthase; CPS [chloroplast]
8. (-)-ent-copalyl diphosphate => ent-cassa-12,15-diene + diphosphate
   catalysed by: OsDTC1 [plastid]
9. 9α-copalyl diphosphate => diphosphate + (-)-9β-pimara-7,15-diene
   catalysed by: 9β-pimara-7,15-diene synthase [plastid]
10. (-)-ent-copalyl diphosphate => ent-sandaracopimaradiene + diphosphate
   catalysed by: ent-sandaracopimaradiene synthase
11. 9α-copalyl diphosphate => diphosphate + stemar-13-ene
   catalysed by: OsDTC2 [plastid]
12. (-)-ent-copalyl diphosphate => ent-pimara-8(14),15-diene + diphosphate
   catalysed by: ent-sandaracopimaradiene synthase; ent-pimara-8(14),15-diene synthase

Identifier: PWY-2981
